Data on one enzyme class from the literature (BRENDA) (part 1 of 6)

Natural substrates and products:
- ABCB10 is involved in intracellular trafficking and compartmentalization of peptides. Peptide translocation requires ATP hydrolysis. ABCB10 plays physiological role in antigen processing; Homo sapiens [Herget 2006]
- ABCB2 is involved in intracellular trafficking and compartmentalization of peptides. Peptide translocation requires ATP hydrolysis; Homo sapiens [Herget 2006]
- ABCB3 is involved in intracellular trafficking and compartmentalization of peptides. Peptide translocation requires ATP hydrolysis; Homo sapiens [Herget 2006]
- ABCB8 is involved in intracellular trafficking and compartmentalization of peptides. Peptide translocation requires ATP hydrolysis; Homo sapiens [Herget 2006]
- ABCB9 is involved in intracellular trafficking and compartmentalization of peptides. Peptide translocation requires ATP hydrolysis; Homo sapiens [Herget 2006]
- ATPase activity associated with transporter associated with antigen processing, TAP. Role of TAP in peptide loading of MHC molecules and the overall process of antigen presentation; Homo sapiens [Gorbulev 2001]
- Caenorhabditis elegans requires ABC transporters HAF-4 and HAF-9, which are highly homologous to human lysosomal peptide transporter TAPL; Caenorhabditis elegans [Kawai 2009]
- ATP + H2O + aerolysin/in -> ADP + phosphate + aerolysin/out; Aeromonas hydrophila [Howard 1996]
- ATP + H2O + alpha-haemolysin/in -> ADP + phosphate + alpha-haemolysin/out; Escherichia coli, Enterococcus faecalis [Wandersman 1998, Koronakis 1993]
- ATP + H2O + formyl-methionyl-leucine-phenylalanine/in -> ADP + phosphate + formyl-methionyl-leucine-phenylalanine/out; Mus musculus, Homo sapiens, Rattus norvegicus [Wuensch 2013]
- ATP + H2O + hemoprotein HasA/in -> ADP + phosphate + hemoprotein HasA/out; Serratia marcescens [Binet 1997]
- ATP + H2O + L-Ala-gamma-D-Glu-meso-diaminopimelic acid/in -> ADP + phosphate + L-Ala-gamma-D-Glu-meso-diaminopimelic acid/out; Mus musculus, Homo sapiens, Rattus norvegicus [Wuensch 2013]
- ATP + H2O + lacticin 481/in -> ADP + phosphate + lacticin 481/out (lactococcal bacteriocin); Lactococcus lactis [Rince 1997]
- ATP + H2O + lactococcin G/in -> ADP + phosphate + lactococcin G/out (lactococcal bacteriocin); Lactococcus lactis, Lactococcus lactis LMG 2081 [Havarstein 1995]
- ATP + H2O + lactococcin/in -> ADP + phosphate + lactococcin/out (lactococcal bacteriocin); Lactococcus lactis [Franke 1999]
- ATP + H2O + major histocompatibility complex class I molecules/in -> ADP + phosphate + major histocompatibility complex class I molecules/out; Homo sapiens, Rattus norvegicus, Mus sp. [Momburg 1994]
- ATP + H2O + metalloprotease/in -> ADP + phosphate + metalloprotease/out (metalloproteases PrtA,B,C,D); Dickeya chrysanthemi [Binet 1997]
- ATP + H2O + Msmeg1704 in => ADP + phosphate + Msmeg1704 out; Mycobacterium tuberculosis, Mycobacterium tuberculosis H37Rv [Gibbons 2007]
- ATP + H2O + Msmeg1704/in => ADP + phosphate + Msmeg1704/out; Mycolicibacterium smegmatis [Gibbons 2007]
- ATP + H2O + Msmeg1712/in => ADP + phosphate + Msmeg1712/out; Mycolicibacterium smegmatis [Gibbons 2007]
- ATP + H2O + muramyl dipeptide/in -> ADP + phosphate + muramyl dipeptide/out; Mus musculus, Homo sapiens, Rattus norvegicus [Wuensch 2013]
- ATP + H2O + peptide/in -> ADP + phosphate + peptide/out; Homo sapiens, Rattus norvegicus, Mus musculus, Caenorhabditis elegans, Anguilla japonica, Arabidopsis thaliana [Koch 2006, Keusekotten 2006, Ernst 2006, Perria 2006, Demirel 2007, Papadopoulos 2007, Zhao 2008, Plewnia 2007, Ohara 2008, Kawai 2009, Wuensch 2013, Ahn 2013, Komarova 2012]
- ATP + H2O + peptide/in -> ADP + phosphate + peptide/out (TAPL is a half-type ABC transporter that localizes in lysosome and putatively conveys peptides from cytosol to lysosome); Homo sapiens [Kawai 2009]
- ATP + H2O + peptide/in -> ADP + phosphate + peptide/out (the enzyme translocates cytosolic peptides into the lumen of lysosomes driven by the hydrolysis of ATP); Homo sapiens [Tumulka 2013]
- ATP + H2O + protein/in -> ADP + phosphate + protein/out; Gram-negative bacteria [Wandersman 1998, Binet 1997]
- ATP + H2O + subtilisin/in -> ADP + phosphate + subtilisin/out; Bacillus subtilis, Bacillus subtilis 168 [Klein 1994, Izaguirre 1997, Chung 1992]
- ATP + H2O -> ADP + phosphate (ATP hydrolysis by SecA is required only if periplasmic loops larger than 30 amino acids have to be translocated. The signal recognition particle-dependent and SecA-dependent multiple spanning membrane protein YidC becomes SecA-independent if the large periplasmic loop connecting transmembrane domains 1 and 2 is reduced to less than 30 amino acids. The SecA dependence of a bacterial membrane protein is not solely determined by the length of the periplasmic loop but also by the presence of a down-stream TM domain); Escherichia coli [Deitermann 2005]
- ATP + H2O -> ADP + phosphate (ATPase SecA provides the driving force for the transport of secretory proteins across the cytoplasmic membrane of Escherichia coli); Escherichia coli [de Keyzer 2005]
- ATP + H2O -> ADP + phosphate (SecA2 plays a role in Mycobacterium tuberculosis inhibition of the immune response, which is likely important for survival in the host and pathogenesis); Mycobacterium tuberculosis [Kurtz 2006]
- ATP + H2O => ADP + phosphate; Escherichia coli, Streptococcus parasanguinis, Mycobacterium tuberculosis, Mycolicibacterium smegmatis, Mycobacterium tuberculosis H37Rv, Bacteria, Pseudomonas aeruginosa [Or 2007, Chen 2006, Gibbons 2007, Wang 2008, Hou 2008, Mori 2006, Sugai 2007, Jilaveanu 2007, Erlandson 2008a, Robson 2007, Mori Hiroyuk 2006, Yu 2006]

Enzyme: EC 7.4.2.5: bacterial ABC-type protein transporter.
Protein:
- Lactococcus lactis, Enterococcus faecalis, Escherichia coli, Gram-negative bacteria, Homo sapiens, Mus sp., Rattus norvegicus, Bacillus subtilis, Bacillus subtilis 168, Lactococcus lactis LMG 2081, Aeromonas hydrophila, Dickeya chrysanthemi, Serratia marcescens, Thermus thermophilus, Thermotoga maritima, Mycobacterium tuberculosis, Mus musculus, Bacteria, Rickettsia typhi, Listeria monocytogenes, Escherichia coli SF100, Oryza sativa, Haemophilus influenzae, Oryctolagus cuniculus, Streptococcus agalactiae, Arabidopsis thaliana [Franke 1999, Wandersman 1998, Izaguirre 1997, Rince 1997, Havarstein 1995, Koronakis 1993, Chung 1992, Howard 1996, Binet 1997, Momburg 1994, Meining 2006, Vassylyeva 2006, Benabdelhak 2005, Zaitseva 2005, Pretz 2005, Kurtz 2006, de Keyzer 2005, Deitermann 2005, Papanikou 2005, Or 2005, Tomkiewicz 2006, Vassylyev 2006, Jilaveanu 2005, Patel 2006, Koch 2006]
- further papers [Keusekotten 2006, Ernst 2006, Perria 2006, Demirel 2007, Papadopoulos 2007, Erlandson 2008a, Zhao 2008, Plewnia 2007, Robson 2007, Mori Hiroyuk 2006, Ohara 2008, Robson 2009, Ammerman 2008, Das 2008, Douet 2009, Mao 2009, Nouwen 2009, Kawai 2009, Elliott 2009, Zimmer 2008, Erlandson 2008b, Demirel 2010, Chen 2010, Huang 2012, Geissler 2010]
- further papers [Rahmoun 2011, Morita 2012, Wu 2012, Flaten 2011, Negom Kouodom 2012, Ouyang 2010, Shelton 2011, Herget 2011, Dalal 2012, Wuensch 2013, Floyd 2014, Brandsch 2013, Poirier 2012, Yang 2013, Warsi 2015, Brega 2013, Komarova 2012]
- ATPase activity associated with transporter associated with antigen processing, TAP; Homo sapiens [Chen 2004, Gorbulev 2001]
- SecA-overproducing strain RR1/pMAN400; Escherichia coli [Ahn 2009]
- genes haf-4 and haf-9; Caenorhabditis elegans [Kawai 2009]
- isozyme 12A; Homo sapiens [Ohara 2008]
- nucleotide-binding domain; Escherichia coli [Schmitt 2003]
- overexpression of cytosolic ATP-binding domain; Escherichia coli [Kranitz 2002]
- recombinant protein expressed in Escherichia coli; Saccharomyces cerevisiae [Janas 2003]
- strain ATCC 6633; Bacillus subtilis [Klein 1994]
- ABCB9 (Q9NP78); Homo sapiens [Tumulka 2013]
- dtpA (P77304); Escherichia coli [Malle 2011]
- dtpC (P39276); Escherichia coli [Jensen 2012]
- NPF8.2 (Q9LFB8), NPF8.1 (Q9M390) (NPF8.2 (Q9LFB8): isoform PTR5; NPF8.1 (Q9M390): isoform PTR1); Arabidopsis thaliana [Hammes 2010]
- NPF8.4 (Q84WG0), NPF8.5 (Q93Z20) (NPF8.4 (Q84WG0): isoform PTR4, member of subgroup II; NPF8.5 (Q93Z20): isoform PTR6, member of subgroup II); Arabidopsis thaliana [Weichert 2012]
- secA (P10408); Escherichia coli [Or 2007, Wang 2008, Hou 2008, Mori 2006, Sugai 2007, Jilaveanu 2007, Chaudhary 2015, Yu 2013]
- secA (P28366); Escherichia coli, Bacillus subtilis [Cooper 2008, Zimmer 2008]
- secA (Q9LCT3); Pseudomonas aeruginosa [Yu 2006]
- secA (Q9X1R4); Thermotoga maritima, Thermotoga maritima DSM 3109 [Chen 2015]
- secA1 (A3CLD3); Streptococcus parasanguinis [Chen 2006]
- secA1 (Q9AET4), secA2 (Q9AET6) (secA1 (Q9AET4): SecA; secA2 (Q9AET6): SecA2); Streptococcus gordonii [Bensing 2009]
- secA2 (A0QYG9); Mycolicibacterium smegmatis [Gibbons 2007]
- secA2 (A0QYG9), secA1 (P71533); Mycobacterium tuberculosis, Mycolicibacterium smegmatis [Rigel 2009]
- secA2 (P9WGP3); Mycobacterium tuberculosis, Mycobacterium tuberculosis H37Rv [Gibbons 2007, Feltcher 2015]
- secA2 (P9WGP3), secA1 (P9WGP5); Mycobacterium tuberculosis, Mycobacterium tuberculosis H37Rv [Hou 2008]
- secA2 (P9WGP3), secA1 (P9WGP5) (secA2 (P9WGP3): subunit SecA2; secA1 (P9WGP5): subunit SecA1); Mycobacterium tuberculosis, Mycobacterium tuberculosis H37Rv [Prabudiansyah 2015]
- secA2 (Q8NQJ4), secA1 (Q8NSB6) (secA2 (Q8NQJ4): strain ATCC13032 (wild-type) and strain CgdeltasecA2 (pVA2) containing the secA2-his6 gene on a plasmid; secA1 (Q8NSB6): strain ATCC13032 (wild-type) and strain CgdeltasecA1 (pVA1) containing the secA1-his6 gene on a plasmid); Corynebacterium glutamicum [Caspers 2008]
- slc15a1 (K7ZRZ0); Anguilla japonica [Ahn 2013]
- Slc15a1 (Q9JIP7); Mus musculus [Beale 2015]
- SLC15A1b (H2DJV9) (isoform SLC15A1b); Fundulus heteroclitus [Bucking 2012]
- Slc15a2 (Q63424); Rattus norvegicus [Beale 2015]
- TAP1 (Q03518), TAP2 (Q03519), ABCB9 (Q9NP78), ABCB10 (Q9NRK6), ABCB8 (Q9NUT2); Homo sapiens [Herget 2006]

References:
[Klein 1994] Klein, C.; Entian, K.D. Genes involved in self-protection against the lantibiotic subtilin produced by Bacillus subtilis ATCC 6633 (1994), Appl. Environ. Microbiol., 60, 2793-2801.
[Franke 1999] Franke, C.M.; Tiemersma, J.; Venema, G.; Kok, J. Membrane topology of the lactococcal bacteriocin ATP-binding cassette transporter protein LcnC. Involvement of LcnC in lactococcin a maturation (1999), J. Biol. Chem., 274, 8484-8490.
[Wandersman 1998] Wandersman, C. Protein and peptide secretion by ABC exporters (1998), Res. Microbiol., 149, 163-170.
[Izaguirre 1997] Izaguirre, G.; Hansen, J.N. Use of alkaline phosphatase as a reporter polypeptide to study the role of the subtilin leader segment and the SpaT transporter in the posttranslational modifications and secretion of subtilin in Bacillus subtilis 168 (1997), Appl. Environ. Microbiol., 63, 3965-3971.
[Rince 1997] Rince, A.; Dufour, A.; Uguen, P.; Le Pennec, J.P.; Haras, D. Characterization of the lacticin 481 operon: the Lactococcus lactis genes lctF, lctE, and lctG encode a putative ABC transporter involved in bacteriocin immunity (1997), Appl. Environ. Microbiol., 63, 4252-4260.
[Havarstein 1995] Havarstein, L.S.; Diep, D.B.; Nes, I.F. A family of bacteriocin ABC transporters carry out proteolytic processing of their substrates concomitant with export (1995), Mol. Microbiol., 16, 229-240.
[Koronakis 1993] Koronakis, V.; Hughes, C. Bacterial signal peptide-independent protein export: HlyB-directed secretion of hemolysin (1993), Semin. Cell Biol., 4, 7-15.
[Chung 1992] Chung, Y.J.; Steen, M.T.; Hansen, J.N. The subtilin gene of Bacillus subtilis ATCC 6633 is encoded in an operon that contains a homolog of the hemolysin B transport protein (1992), J. Bacteriol., 174, 1417-1422.
[Howard 1996] Howard, S.P.; Meiklejohn, H.G.; Shivak, D.; Jahagirdar, R. A TonB-like protein and a novel membrane protein containing an ATP-binding cassette function together in exotoxin secretion (1996), Mol. Microbiol., 22, 595-604.
[Binet 1997] Binet, R.; Letoffe, S.; Ghigo, J.M.; Delepelaire, P.; Wandersman, C. Protein secretion by Gram-negative bacterial ABC exporters - a review (1997), Gene, 192, 7-11.
[Momburg 1994] Momburg, F.; Roelse, J.; Howard, J.C.; Butcher, G.W.; Hammerling, G.J.; Neefjes, J.J. Selectivity of MHC-encoded peptide transporters from human, mouse and rat (1994), Nature, 367, 648-651.
[Kranitz 2002] Kranitz, L.; Benabdelhak, H.; Horn, C.; Blight, M.A.; Holland, I.B.; Schmitt, L. Crystallization and preliminary X-ray analysis of the ATP-binding domain of the ABC transporter haemolsin B from Escherichia coli (2002), Acta Crystallogr. Sect. D, 58, 539-541.
[Janas 2003] Janas, E.; Hofacker, M.; Chen, M.; Gompf, S.; van der Does, C.; Tampe, R. The ATP hydrolysis cycle of the nucleotide-binding domain of the mitochondrial ATP-binding cassette transporter Mdl1p (2003), J. Biol. Chem., 278, 26862-26869.
[Chen 2004] Chen, M.; Abele, R.; Tampe, R. Functional non-equivalence of ATP-binding cassette signature motifs in the transporter associated with antigen processing (TAP) (2004), J. Biol. Chem., 279, 46073-46081.
[Schmitt 2003] Schmitt, L.; Benabdelhak, H.; Blight, M.; Holland, I.B.; Stubbs, M.T. Crystal structure of the nucleotide-binding domain of the ABC-transporter haemolysinB: Identification of a variable region within ABC helical domains (2003), J. Mol. Biol., 330, 333-342.
[Gorbulev 2001] Gorbulev, S.; Abele, R.; Tampe, R. Allosteric crosstalk between peptide-binding, transport, and ATP hydrolysis of the ABC transporter TAP (2001), Proc. Natl. Acad. Sci. USA, 98, 3732-3737.
[Meining 2006] Meining, W.; Scheuring, J.; Fischer, M.; Weinkauf, S. Cloning, purification, crystallization and preliminary crystallographic analysis of SecA from Enterococcus faecalis (2006), Acta Crystallogr. Sect. F, 62, 583-585.
[Vassylyeva 2006] Vassylyeva, M.N.; Mori, H.; Tsukazaki, T.; Yokoyama, S.; Tahirov, T.H.; Ito, K.; Vassylyev, D.G. Cloning, expression, purification, crystallization and initial crystallographic analysis of the preprotein translocation ATPase SecA from Thermus thermophilus (2006), Acta Crystallogr. Sect. F, F62, 909-912.
[Benabdelhak 2005] Benabdelhak, H.; Schmitt, L.; Horn, C.; Jumel, K.; Blight, M.A.; Holland, I.B. Positive co-operative activity and dimerization of the isolated ABC ATPase domain of HlyB from Escherichia coli (2005), Biochem. J., 386, 489-495.
[Zaitseva 2005] Zaitseva, J.; Jenewein, S.; Wiedenmann, A.; Benabdelhak, H.; Holland, I.B.; Schmitt, L. Functional characterization and ATP-induced dimerization of the isolated ABC-domain of the haemolysin B transporter (2005), Biochemistry, 44, 9680-9690.
[Pretz 2005] Pretz, M.G.; Remigy, H.; Swaving, J.; Albers, S.V.; Garrido, V.G.; Chami, M.; Engel, A.; Driessen, A.J. Functional and structural characterization of the minimal Sec translocase of the hyperthermophile Thermotoga maritima (2005), Extremophiles, 9, 307-316.
[Kurtz 2006] Kurtz, S.; McKinnon, K.P.; Runge, M.S.; Ting, J.P.; Braunstein, M. The SecA2 secretion factor of Mycobacterium tuberculosis promotes growth in macrophages and inhibits the host immune response (2006), Infect. Immun., 74, 6855-6864.
[de Keyzer 2005] de Keyzer, J.; van der Sluis, E.O.; Spelbrink, R.E.; Nijstad, N.; de Kruijff, B.; Nouwen, N.; van der Does, C.; Driessen, A.J. Covalently dimerized SecA is functional in protein translocation (2005), J. Biol. Chem., 280, 35255-35260.
[Deitermann 2005] Deitermann, S.; Sprie, G.S.; Koch, H.G. A dual function for SecA in the assembly of single spanning membrane proteins in Escherichia coli (2005), J. Biol. Chem., 280, 39077-39085.
[Papanikou 2005] Papanikou, E.; Karamanou, S.; Baud, C.; Frank, M.; Sianidis, G.; Keramisanou, D.; Kalodimos, C.G.; Kuhn, A.; Economou, A. Identification of the preprotein binding domain of SecA (2005), J. Biol. Chem., 280, 43209-43217.
[Or 2005] Or, E.; Boyd, D.; Gon, S.; Beckwith, J.; Rapoport, T. The bacterial ATPase SecA functions as a monomer in protein translocation (2005), J. Biol. Chem., 280, 9097-9105.
[Tomkiewicz 2006] Tomkiewicz, D.; Nouwen, N.; van Leeuwen, R.; Tans, S.; Driessen, A.J. SecA supports a constant rate of preprotein translocation (2006), J. Biol. Chem., 281, 15709-15713.
[Vassylyev 2006] Vassylyev, D.G.; Mori, H.; Vassylyeva, M.N.; Tsukazaki, T.; Kimura, Y.; Tahirov, T.H.; Ito, K. Crystal structure of the translocation ATPase SecA from Thermus thermophilus reveals a parallel, head-to-head dimer (2006), J. Mol. Biol., 364, 248-258.
[Herget 2006] Herget, M.; Tampe, R. Intracellular peptide transporters in human - compartmentalization of the "peptidome" (2006), Pflugers Arch., 453, 591-600.
[Jilaveanu 2005] Jilaveanu, L.B.; Zito, C.R.; Oliver, D. Dimeric SecA is essential for protein translocation (2005), Proc. Natl. Acad. Sci. USA, 102, 7511-7516.
[Patel 2006] Patel, C.N.; Smith, V.F.; Randall, L.L. Characterization of three areas of interactions stabilizing complexes between SecA and SecB, two proteins involved in protein export (2006), Protein Sci., 15, 1379-1386.
[Koch 2006] Koch, J.; Guntrum, R.; Tampe, R. The first N-terminal transmembrane helix of each subunit of the antigenic peptide transporter TAP is essential for independent tapasin binding (2006), FEBS Lett., 580, 4091-4096.
[Or 2007] Or, E.; Rapoport, T. Cross-linked SecA dimers are not functional in protein translocation (2007), FEBS Lett., 581, 2616-2620.
[Chen 2006] Chen, Q.; Wu, H.; Kumar, R.; Peng, Z.; Fives-Taylor, P.M. SecA2 is distinct from SecA in immunogenic specificity, subcellular distribution and requirement for membrane anchoring in Streptococcus parasanguis (2006), FEMS Microbiol. Lett., 264, 174-181.
[Gibbons 2007] Gibbons, H.S.; Wolschendorf, F.; Abshire, M.; Niederweis, M.; Braunstein, M. Identification of two Mycobacterium smegmatis lipoproteins exported by a SecA2-dependent pathway (2007), J. Bacteriol., 189, 5090-5100.
[Wang 2008] Wang, H.; Na, B.; Yang, H.; Tai, P.C. Additional in vitro and in vivo evidence for SecA functioning as dimers in the membrane: dissociation into monomers is not essential for protein translocation in Escherichia coli (2008), J. Bacteriol., 190, 1413-1418.
[Hou 2008] Hou, J.M.; DLima, N.G.; Rigel, N.W.; Gibbons, H.S.; McCann, J.R.; Braunstein, M.; Teschke, C.M. ATPase activity of Mycobacterium tuberculosis SecA1 and SecA2 proteins and its importance to SecA2 function in macrophages (2008), J. Bacteriol., 190, 4880-4887.
[Keusekotten 2006] Keusekotten, K.; Leonhardt, R.M.; Ehses, S.; Knittler, M.R. Biogenesis of functional antigenic peptide transporter TAP requires assembly of pre-existing TAP1 with newly synthesized TAP2 (2006), J. Biol. Chem., 281, 17545-17551.
[Ernst 2006] Ernst, R.; Koch, J.; Horn, C.; Tampe, R.; Schmitt, L. Engineering ATPase activity in the isolated ABC cassette of human TAP1 (2006), J. Biol. Chem., 281, 27471-27480.
[Mori 2006] Mori, H.; Ito, K. The long alpha-helix of SecA is important for the ATPase coupling of translocation (2006), J. Biol. Chem., 281, 36249-36256.
[Perria 2006] Perria, C.L.; Rajamanickam, V.; Lapinski, P.E.; Raghavan, M. Catalytic site modifications of TAP1 and TAP2 and their functional consequences (2006), J. Biol. Chem., 281, 39839-39851.
[Sugai 2007] Sugai, R.; Takemae, K.; Tokuda, H.; Nishiyama, K. Topology inversion of SecG is essential for cytosolic SecA-dependent stimulation of protein translocation (2007), J. Biol. Chem., 282, 29540-29548.
[Demirel 2007] Demirel, O.; Waibler, Z.; Kalinke, U.; Gruenebach, F.; Appel, S.; Brossart, P.; Hasilik, A.; Tampe, R.; Abele, R. Identification of a lysosomal peptide transport system induced during dendritic cell development (2007), J. Biol. Chem., 282, 37836-37843.
[Jilaveanu 2007] Jilaveanu, L.B.; Oliver, D.B. In vivo membrane topology of Escherichia coli SecA ATPase reveals extensive periplasmic exposure of multiple functionally important domains clustering on one face of SecA (2007), J. Biol. Chem., 282, 4661-4668.
[Papadopoulos 2007] Papadopoulos, M.; Momburg, F. Multiple residues in the transmembrane helix and connecting peptide of mouse tapasin stabilize the transporter associated with the antigen-processing TAP2 subunit (2007), J. Biol. Chem., 282, 9401-9410.
[Erlandson 2008a] Erlandson, K.J.; Or, E.; Osborne, A.R.; Rapoport, T.A. Analysis of Polypeptide Movement in the SecY Channel during SecA-mediated Protein Translocation (2008), J. Biol. Chem., 283, 15709-15715.
[Zhao 2008] Zhao, C.; Haase, W.; Tampe, R.; Abele, R. Peptide specificity and lipid activation of the lysosomal transport complex ABCB9 (TAPL) (2008), J. Biol. Chem., 283, 17083-17091.
[Plewnia 2007] Plewnia, G.; Schulze, K.; Hunte, C.; Tampe, R.; Koch, J. Modulation of the antigenic peptide transporter TAP by recombinant antibodies binding to the last five residues of TAP1 (2007), J. Mol. Biol., 369, 95-107.
[Robson 2007] Robson, A.; Booth, A.E.; Gold, V.A.; Clarke, A.R.; Collinson, I. A large conformational change couples the ATP binding site of SecA to the SecY protein channel (2007), J. Mol. Biol., 374, 965-976.
[Mori Hiroyuk 2006] Mori Hiroyuk, M.H.; Ito Koreak, I.K. Different modes of SecY-SecA interactions revealed by site-directed in vivo photo-cross-linking (2006), Proc. Natl. Acad. Sci. USA, 103, 16159-16164.
[Yu 2006] Yu, L.; Yang, H.; Tai, P.C. Expression and purification of Pseudomonas aeruginosa SecA N-terminal domain: stimulation of ATPase activity of the SecAL43P mutant protein (2006), Protein Expr. Purif., 47, 629-633.
[Ahn 2009] Ahn, T.; Yun, C.H. Ca(2+)-induced stimulation of the membrane binding of Escherichia coli SecA and its association with signal peptides of secretory proteins (2009), Arch. Biochem. Biophys., 486, 125-131.
[Caspers 2008] Caspers, M.; Freudl, R. Corynebacterium glutamicum possesses two secA homologous genes that are essential for viability (2008), Arch. Microbiol., 189, 605-610.
[Ohara 2008] Ohara, T.; Ohashi-Kobayashi, A.; Maeda, M. Biochemical characterization of transporter associated with antigen processing (TAP)-like (ABCB9) expressed in insect cells (2008), Biol. Pharm. Bull., 31, 1-5.
[Robson 2009] Robson, A.; Carr, B.; Sessions, R.B.; Collinson, I. Synthetic peptides identify a second periplasmic site for the plug of the SecYEG protein translocation complex (2009), FEBS Lett., 583, 207-212.
[Ammerman 2008] Ammerman, N.C.; Rahman, M.S.; Azad, A.F. Characterization of Sec-translocon-dependent extracytoplasmic proteins of Rickettsia typhi (2008), J. Bacteriol., 190, 6234-6242.
[Das 2008] Das, S.; Stivison, E.; Folta-Stogniew, E.; Oliver, D. Reexamination of the role of the amino terminus of SecA in promoting its dimerization and functional state (2008), J. Bacteriol., 190, 7302-7307.
[Bensing 2009] Bensing, B.A.; Sullam, P.M. Characterization of Streptococcus gordonii SecA2 as a paralogue of SecA (2009), J. Bacteriol., 191, 3482-3491.
[Douet 2009] Douet, V.; Expert, D.; Barras, F.; Py, B. Erwinia chrysanthemi iron metabolism: the unexpected implication of the inner membrane platform within the type II secretion system (2009), J. Bacteriol., 191, 795-804.
[Mao 2009] Mao, C.; Hardy, S.J.; Randall, L.L. Maximal efficiency of coupling between ATP hydrolysis and translocation of polypeptides mediated by SecB requires two protomers of SecA (2009), J. Bacteriol., 191, 978-984.
[Rigel 2009] Rigel, N.W.; Gibbons, H.S.; McCann, J.R.; McDonough, J.A.; Kurtz, S.; Braunstein, M. The Accessory SecA2 System of Mycobacteria Requires ATP Binding and the Canonical SecA1 (2009), J. Biol. Chem., 284, 9927-9936.
[Cooper 2008] Cooper, D.B.; Smith, V.F.; Crane, J.M.; Roth, H.C.; Lilly, A.A.; Randall, L.L. SecA, the motor of the secretion machine, binds diverse partners on one interactive surface (2008), J. Mol. Biol., 382, 74-87.
[Nouwen 2009] Nouwen, N.; Berrelkamp, G.; Driessen, A.J. Charged amino acids in a preprotein inhibit SecA-dependent protein translocation (2009), J. Mol. Biol., 386, 1000-1010.
[Kawai 2009] Kawai, H.; Tanji, T.; Shiraishi, H.; Yamada, M.; Iijima, R.; Inoue, T.; Kezuka, Y.; Ohashi, K.; Yoshida, Y.; Tohyama, K.; Gengyo-Ando, K.; Mitani, S.; Arai, H.; Ohashi-Kobayashi, A.; Maeda, M. Normal formation of a subset of intestinal granules in Caenorhabditis elegans requires ABC transporters HAF-4 and HAF-9, which are highly homologous to human lysosomal peptide transporter TAPL (TAP-like) (2009), Mol. Biol. Cell, 20, 2979-2990.
[Elliott 2009] Elliott, A.M.; Al-Hajj, M. ABCB8 mediates doxorubicin resistance in melanoma cells by protecting the mitochondrial genome (2009), Mol. Cancer Res., 7, 79-87.
[Zimmer 2008] Zimmer, J.; Nam, Y.; Rapoport, T.A. Structure of a complex of the ATPase SecA and the protein-translocation channel (2008), Nature, 455, 936-943.
[Erlandson 2008b] Erlandson, K.J.; Miller, S.B.; Nam, Y.; Osborne, A.R.; Zimmer, J.; Rapoport, T.A. A role for the two-helix finger of the SecA ATPase in protein translocation (2008), Nature, 455, 984-987.
[Demirel 2010] Demirel, O.; Bangert, I.; Tampé, R.; Abele, R. Tuning the cellular trafficking of the lysosomal peptide transporter TAPL by its N-terminal domain (2010), Traffic, 11, 383-393.
[Chen 2010] Chen, W.; Huang, Y.; Reddy Gundala, S.; Yang, H.; Li, N.; Tai, P.C.; Wang, B. The first low microM SecA inhibitors (2010), Bioorg. Med. Chem., 18, 1617-1625.
[Huang 2012] Huang, Y.J.; Wang, H.; Gao, F.B.; Li, M.; Yang, H.; Wang, B.; Tai, P.C. Fluorescein analogues inhibit SecA ATPase: the first sub-micromolar inhibitor of bacterial protein translocation (2012), ChemMedChem, 7, 571-577.
[Bucking 2012] Bucking, C.; Schulte, P. Environmental and nutritional regulation of expression and function of two peptide transporter (PepT1) isoforms in a euryhaline teleost (2012), Comp. Biochem. Physiol. A, 161, 379-387.
[Geissler 2010] Geissler, S.; Zwarg, M.; Knütter, I.; Markwardt, F.; Brandsch, M. The bioactive dipeptide anserine is transported by human proton-coupled peptide transporters (2010), FEBS J., 277, 790-795.
[Rahmoun 2011] Rahmoun, M.; Gros, M.; Campisi, L.; Bassand, D.; Lazzari, A.; Massiera, C.; Narni-Mancinelli, E.; Gounon, P.; Lauvau, G. Priming of protective anti-Listeria monocytogenes memory CD8+ T cells requires a functional SecA2 secretion system (2011), Infect. Immun., 79, 2396-2403.
[Hammes 2010] Hammes, U.; Meier, S.; Dietrich, D.; Ward, J.; Rentsch, D. Functional properties of the Arabidopsis peptide transporters AtPTR1 and AtPTR5 (2010), J. Biol. Chem., 285, 39710-39717.
[Malle 2011] Malle, E.; Zhou, H.; Neuhold, J.; Spitzenberger, B.; Klepsch, F.; Pollak, T.; Bergner, O.; Ecker, G.; Stolt-Bergner, P. Random mutagenesis of the prokaryotic peptide transporter YdgR identifies potential periplasmic gating residues (2011), J. Biol. Chem., 286, 23121-23131.
[Morita 2012] Morita, K.; Tokuda, H.; Nishiyama, K. Multiple SecA molecules drive protein translocation across a single translocon with SecG inversion (2012), J. Biol. Chem., 287, 455-464.
[Wu 2012] Wu, Z.C.; de Keyzer, J.; Kedrov, A.; Driessen, A.J. Competitive binding of the SecA ATPase and ribosomes to the SecYEG translocon (2012), J. Biol. Chem., 287, 7885-7895.
[Flaten 2011] Flaten, G.; Kottra, G.; Stensen, W.; Isaksen, G.; Karstad, R.; Svendsen, J.; Daniel, H.; Svenson, J. In vitro characterization of human peptide transporter hPEPT1 interactions and passive permeation studies of short cationic antimicrobial peptides (2011), J. Med. Chem., 54, 2422-2432.
[Negom Kouodom 2012] Negom Kouodom, M.; Ronconi, L.; Celegato, M.; Nardon, C.; Marchiò, L.; Dou, Q.; Aldinucci, D.; Formaggio, F.; Fregona, D. Toward the selective delivery of chemotherapeutics into tumor cells by targeting peptide transporters: Tailored gold-based anticancer peptidomimetics (2012), J. Med. Chem., 55, 2212-2226.
[Ouyang 2010] Ouyang, J.; Cai, Z.; Xia, K.; Wang, Y.; Duan, J.; Zhang, M. Identification and analysis of eight peptide transporter homologs in rice (2010), Plant Sci., 179, 374-382.
[Weichert 2012] Weichert, A.; Brinkmann, C.; Komarova, N.; Dietrich, D.; Thor, K.; Meier, S.; Grotemeyer, M.; Rentsch, D. AtPTR4 and AtPTR6 are differentially expressed, tonoplast-localized members of the peptide transporter/nitrate transporter 1 (PTR/NRT1) family (2012), Planta, 235, 311-323.
[Shelton 2011] Shelton, C.; Raffel, F.; Beatty, W.; Johnson, S.; Mason, K. Sap transporter mediated import and subsequent degradation of antimicrobial peptides in Haemophilus (2011), PLoS Pathog., 7, e1002360.
[Herget 2011] Herget, M.; Baldauf, C.; Schölz, C.; Parcej, D.; Wiesmüller, K.; Tampe, R.; Abele, R.; Bordignon, E. Conformation of peptides bound to the transporter associated with antigen processing (TAP) (2011), Proc. Natl. Acad. Sci. USA, 108, 1349-1354.
[Dalal 2012] Dalal, K.; Chan, C.S.; Sligar, S.G.; Duong, F. Two copies of the SecY channel and acidic lipids are necessary to activate the SecA translocation ATPase (2012), Proc. Natl. Acad. Sci. USA, 109, 4104-4109.
[Jensen 2012] Jensen, J.; Ernst, H.; Wang, X.; Hald, H.; Ditta, A.; Ismat, F.; Rahman, M.; Mirza, O. Functional investigation of conserved membrane-embedded glutamate residues in the proton-coupled peptide transporter YjdL (2012), Protein Pept. Lett., 19, 282-287.
[Wuensch 2013] Wuensch, T.; Schulz, S.; Ullrich, S.; Lill, N.; Stelzl, T.; Rubio-Aliaga, I.; Loh, G.; Chamaillard, M.; Haller, D.; Daniel, H. The peptide transporter PEPT1 is expressed in distal colon in rodents and humans and contributes to water absorption (2013), Am. J. Physiol. Gastrointest. Liver Physiol., 305, G66-G73.
[Floyd 2014] Floyd, J.H.; You, Z.; Hsieh, Y.H.; Ma, Y.; Yang, H.; Tai, P.C. The dispensability and requirement of SecA N-terminal aminoacyl residues for complementation, membrane binding, lipid-specific domains and channel activities (2014), Biochem. Biophys. Res. Commun., 453, 138-142.
[Chaudhary 2015] Chaudhary, A.S.; Jin, J.; Chen, W.; Tai, P.C.; Wang, B. Design, syntheses and evaluation of 4-oxo-5-cyano thiouracils as SecA inhibitors (2015), Bioorg. Med. Chem., 23, 105-117.
[Ahn 2013] Ahn, H.; Yamada, Y.; Okamura, A.; Tsukamoto, K.; Kaneko, T.; Watanabe, S. Intestinal expression of peptide transporter 1 (PEPT1) at different life stages of Japanese eel, Anguilla japonica (2013), Comp. Biochem. Physiol. B, 166, 157-164.
[Brandsch 2013] Brandsch, M. Drug transport via the intestinal peptide transporter PepT1 (2013), Curr. Opin. Pharmacol., 13, 881-887.
[Poirier 2012] Poirier, A.; Belli, S.; Funk, C.; Otteneder, M.B.; Portmann, R.; Heinig, K.; Prinssen, E.; Lazic, S.E.; Rayner, C.R.; Hoffmann, G.; Singer, T.; Smith, D.E.; Schuler, F. Role of the intestinal peptide transporter PEPT1 in oseltamivir absorption: in vitro and in vivo studies (2012), Drug Metab. Dispos., 40, 1556-1565.
[Yang 2013] Yang, B.; Hu, Y.; Smith, D.E. Impact of peptide transporter 1 on the intestinal absorption and pharmacokinetics of valacyclovir after oral dose escalation in wild-type and PepT1 knockout mice (2013), Drug Metab. Dispos., 41, 1867-1874.
[Yu 2013] Yu, D.; Wowor, A.J.; Cole, J.L.; Kendall, D.A. Defining the Escherichia coli SecA dimer interface residues through in vivo site-specific photo-cross-linking (2013), J. Bacteriol., 195, 2817-2825.
[Tumulka 2013] Tumulka, F.; Roos, C.; Loehr, F.; Bock, C.; Bernhard, F.; Doetsch, V.; Abele, R. Conformational stabilization of the membrane embedded targeting domain of the lysosomal peptide transporter TAPL for solution NMR (2013), J. Biomol. NMR, 57, 141-154.
[Chen 2015] Chen, Y.; Bauer, B.W.; Rapoport, T.A.; Gumbart, J.C. Conformational changes of the clamp of the protein translocation ATPase SecA (2015), J. Mol. Biol., 427, 2348-2359.
[Feltcher 2015] Feltcher, M.E.; Gunawardena, H.P.; Zulauf, K.E.; Malik, S.; Griffin, J.E.; Sassetti, C.M.; Chen, X.; Braunstein, M. Label-free quantitative proteomics reveals a role for the Mycobacterium tuberculosis SecA2 pathway in exporting solute binding proteins and Mce transporters to the cell wall (2015), Mol. Cell. Proteomics, 14, 1501-1516.
[Prabudiansyah 2015] Prabudiansyah, I.; Kusters, I.; Driessen, A.J. In vitro interaction of the housekeeping SecA1 with the accessory SecA2 protein of Mycobacterium tuberculosis (2015), PLoS ONE, 10, e0128788.
[Warsi 2015] Warsi, J.; Hosseinzadeh, Z.; Elvira, B.; Pelzl, L.; Shumilina, E.; Zhang, D.E.; Lang, K.S.; Lang, P.A.; Lang, F. USP18 sensitivity of peptide transporters PEPT1 and PEPT2 (2015), PLoS ONE, 10, e0129365.
[Brega 2013] Brega, S.; Caliot, E.; Trieu-Cuot, P.; Dramsi, S. SecA localization and SecA-dependent secretion occurs at new division septa in group B Streptococcus (2013), PLoS ONE, 8, e65832.
[Beale 2015] Beale, J.H.; Parker, J.L.; Samsudin, F.; Barrett, A.L.; Senan, A.; Bird, L.E.; Scott, D.; Owens, R.J.; Sansom, M.S.; Tucker, S.J.; Meredith, D.; Fowler, P.W.; Newstead, S. Crystal structures of the extracellular domain from PepT1 and PepT2 provide novel insights into mammalian peptide transport (2015), Structure, 23, 1889-1899.
[Komarova 2012] Komarova, N.; Meier, S.; Meier, A.; Grotemeyer, M.; Rentsch, D. Determinants for Arabidopsis peptide transporter targeting to the tonoplast or plasma membrane (2012), Traffic, 13, 1090-1105.